Data on one enzyme class from the literature (BRENDA) (part 3 of 3)
Reaction: ATP + XMP + NH3 = AMP + diphosphate + GMP

Stability:
- all substrates of PH-ATPPase, Mg2+, ATP and XMP, except for ammonia, are required to stabilize the active complex of PH-ATPPase and PH-GATase subunits; Pyrococcus horikoshii [Maruoka 2010]
- thawing and refreezing does not diminish activity; Mus musculus [Spector 1978, Spector 1975b]

Storage:
- -70°C, stable for at least 1 year; Mus musculus [Spector 1978]
- -80°C, in 50 mM Tris pH 7.5, at least 3 months, no loss of activity; Mycobacterium tuberculosis [Franco 2012]
- -80°C, quite stable; Mus musculus [Spector 1975b]

Crystal structure:
- at 2.2 A resolution; Escherichia coli [Tesmer 1996]
- ATPPase subunit of the two-subunit-type GMPS, sitting drop vapor diffusion at 5°C, mixing of 0.001 ml of protein solution containing 30 mg/ml protein in Tris-HCl, pH 8.0, with 0.001 ml of reservoir solution containing 30% v/v PEG 400, 100 mM Tris-HCl, pH 8.4, and 200 mM MgCl2, equilibration against 0.1 ml of reservoir solution, 3 weeks, X-ray diffraction structure determination and analysis at 1.8 A resolution; Pyrococcus horikoshii [Maruoka 2010]
- crystal structure of the ATPPase subunit of the two-subunit-type GMPS, to 1.79 A resolution. ATPPase consists of a N-domain and a C-domain and exists as a homodimer in the crystal and in solution. The N-domain contains an ATP-binding platform called P-loop, whereas the C-domain contains the xanthosine 5'-monophosphate-binding site and also contributes to homodimerization. The glutamine amidotransferase subunit of the two-subunit-type GMPS alone is inactive, and substrates Mg2+, ATP and XMP of PH-ATPPase except for ammonia are required to stabilize the active complex of ATPPase and GATase subunits; Pyrococcus horikoshii [Maruoka 2010]
- hanging-drop vapor-diffusion method at 5°C, crystal structure is determined at 1.89 A resolution. Its overall structure and active site are the most similar to those of Escherichia coli guanosine 5'-monophosphate synthase and Sulfolobus solfataricus anthranilate synthase, respectively; Pyrococcus horikoshii [Maruoka 2005]
- in complex with XMP, sitting drop vapor diffusion method, using 0.1 M sodium acetate trihydrate, pH 5.2, 1.6 M ammonium sulfate, and 0.2 M sodium chloride, at 25Ā°C; Homo sapiens [Welin 2013]
- structural model of GMPS in a closed, active state. The salt bridge between residues H186 and E383 functions as a connection between the two active sites; Escherichia coli [Oliver 2014]

Cloning:
- cloning of ATPP/DD (a construct that contains the ATP-pyrophosphatase domain as well as the predicted dimerization domain), expression and purification of the corresponding protein, as both a His-tagged fusion protein (His-ATPP/DD) and as a non-fusion protein (NF-ATPP/DD). Both His-ATPP/DD and NF-ATPP/DD are active proteins, capable of catalyzing the conversion of XMP to GMP using exogenously added ammonia; Escherichia coli [Abbott 2006]
- construction of a plasmid for high level expression of XMP aminase in Escherichia coli; Escherichia coli [Maruyama 1986]
- expressed in Escherichia coli BL21(DE3) cells; Mycobacterium tuberculosis [Franco 2012]
- expressed in Escherichia coli BL21(DE3) gold pRARE cells; Homo sapiens [Welin 2013]
- expressed in Escherichia coli DH5alpha cells; Escherichia coli [Oliver 2013]
- expression in Escherichia coli; Homo sapiens, Pyrococcus horikoshii [Hirst 1994, Lou 1995, Maruoka 2010]
- gene guaA, the guaAB operon of Borrelia burgdorferi is present on plasmid cp26; Borreliella burgdorferi [Jewett 2009]
- genes ph1346 and ph1347, genetic structure of GMPS, overview. Expressionin Escherichia coli strain BL21(DE3); Pyrococcus horikoshii [Maruoka 2010]
- isolation of the gene; Plasmodium falciparum [McConkey 2000]
- overexpression in Escherichia coli; Methanocaldococcus jannaschii [Ali 2012]
- the Ecdysone receptor interacts biochemically and genetically with GMPS/USP7, co-expression of GST-tagged GMPS and USP7 in Escherichia coli strain BL21(DE3); Drosophila melanogaster [van der Knaap 2010]

Purification:
- a single enzyme is responsible for Gln-dependent and NH4+-dependent reaction; Escherichia coli [Lee 1974]
- Ni-charged HiTrap chelating column chromatography and Superdex 200 gel filtration; Homo sapiens [Welin 2013]
- purification of a stable heteromeric complex of ubiquitin-specific protease 7 (USP7) with guanosine 5'-monophosphate sythetase; Drosophila sp. (in: flies) [van der Knaap 2005]
- Q-Sepharose column chromatography, butyl Sepharose column chromatography, and Superdex 200 gel filtration; Mycobacterium tuberculosis [Franco 2012]
- recombinant GMPS; Escherichia coli [Deras 1999]
- Yoshida sarcoma ascites cells; Rattus norvegicus [Hirai 1987]

Renaturation:
- at low concentrations of the denaturants, up to 4.0 M urea and 1.2 M guanidine hydrochloride, inactivation is reversible. In 3.0-6.0 M guanidine hydrochloride the enzyme is extensively unfolded and partially, 15%, reassociable to the active form by removal of the denaturant. In 4.0 to 8.0 M urea and 1.2 to 3.0 M guanidine hydrochloride, the inactivation is irreversible due to the aggregation of the partially unfolded polypeptide chains; Escherichia coli [Sakamoto 1972a]

Application:
- medicine (the enzyme is a viable target for development of antimalarial chemotherapy); Plasmodium falciparum [McConkey 2000]
- synthesis (importance of guanine synthesis in immune cell function, GMP synthetase is a potential target for immunosuppressive therapy); Homo sapiens [Nakamura 1995a, Lou 1995]
- synthesis (industrial production of 5-guanylic acid); Escherichia coli [Fujio 1997]

Organism:
- wild type and guanine auxotroph mutant; Neurospora crassa [Greer 1980]

Enzyme: EC 6.3.5.2: GMP synthase (glutamine-hydrolysing).
Names used:
- GMPS belongs to the class I glutamine amidotransferase, GATase, family; Pyrococcus horikoshii [Maruoka 2010]
- cgsA; Xylella fastidiosa [Chatterjee 2010]
- di-GMP synthase A; Xylella fastidiosa [Chatterjee 2010]
- GATase (GMP synthase [glutamine-hydrolyzing] subunit A, glutamine amidotransferase activity); Pyrococcus horikoshii [Maruoka 2010]
- GMP synthase [glutamine-hydrolyzing] subunit B (ATPPase, ATP diphosphatase activity); Pyrococcus horikoshii [Maruoka 2010]
- GMP synthetase; Trichomonas vaginalis, Drosophila melanogaster, Mycobacterium tuberculosis, Escherichia coli, Plasmodium falciparum, Homo sapiens [Munagala 2003, van der Knaap 2010, Franco 2012, Oliver 2013, Bhat 2011b, Welin 2013]
- GMPS; Escherichia coli, Homo sapiens, Plasmodium falciparum, Pyrococcus horikoshii, Drosophila melanogaster, Mycobacterium tuberculosis [Deras 1999, Chittur 2001, Pegram 2000, Bhat 2007, Maruoka 2010, van der Knaap 2010, Franco 2012, Oliver 2013, Bhat 2011b, Welin 2013, Oliver 2014]
- GUA; Mycobacterium tuberculosis [Franco 2012]
- GuaA; Borreliella burgdorferi, Escherichia coli [Jewett 2009, Oliver 2013, Oliver 2014]
- Guanine monophosphate synthetase; Homo sapiens [Welin 2013]
- Guanosine 5'-monophosphate synthetase; Homo sapiens, Pyrococcus horikoshii, Escherichia coli [Pegram 2000, Maruoka 2010, Oliver 2013]
- Guanosine 5-monophosphate synthetase; Plasmodium falciparum [Bhat 2007]
- guanosine monophosphate synthetase; Escherichia coli, Mycobacterium tuberculosis, Methanocaldococcus jannaschii, Plasmodium falciparum [Deras 1999, Chittur 2001, Franco 2012, Ali 2012, Bhat 2011b]
- PD0279; Xylella fastidiosa [Chatterjee 2010]
- PH1346 (ordered locus name); Pyrococcus horikoshii [Maruoka 2005]
- two-subunit-type GMP synthetase; Pyrococcus horikoshii [Maruoka 2010]

References:
[Hirai 1987] Hirai, K.; Matsuda, Y.; Nakagawa, H. Purification and characterization of GMP synthetase from Yoshida sarcoma ascites cells (1987), J. Biochem., 102, 893-902.
[Maruyama 1986] Maruyama, A.; Nishi, T.; Ozaki, A.; Ito, S.; Fujio, T. Construction of a plasmid for high level expression of XMP aminase in Escherichia coli (1986), Agric. Biol. Chem., 50, 1879-1884.
[Fujio 1997] Fujio, T.; Nishi, T.; Ito, S.; Maruyama, A. High level expression of XMP aminase in Escherichia coli and its application for the industrial production of 5-guanylic acid (1997), Biosci. Biotechnol. Biochem., 61, 840-845.
[Spector 1978] Spector, T. GMP synthetase from Ehrlich ascites cells (1978), Methods Enzymol., 51, 219-224.
[Spector 1975b] Spector, T. Studies with GMP synthetase from Ehrlich ascites cells. Purification, properties, and interactions with nucleotide analogs (1975), J. Biol. Chem., 250, 7372-7376.
[Lee 1974] Lee, B.H.; Hartman, S.C. Preferential utilization of glutamine for amination of xanthosine 5'-phosphate to guanosine 5'-phosphate by purified enzymes from Escherichia coli (1974), Biochem. Biophys. Res. Commun., 60, 918-925.
[Sakamoto 1972a] Sakamoto, N.; Hatfield, G.W.; Moyed, H.S. Denaturation and renaturation of xanthosine 5¦-phosphate aminase (1972), J. Biol. Chem., 247, 5888-5891.
[Greer 1980] Greer, W.L.; Wellman, A.M. Isolation and characterization of guanine auxotrophs in Neurospora crassa (1980), Can. J. Microbiol., 26, 1412-1415.
[Hirst 1994] Hirst, M.; Haliday, E.; Nakamura, J.; Lou, L. Human GMP synthetase. Protein purification, cloning, and functional expression of cDNA (1994), J. Biol. Chem., 269, 23830-23837.
[Nakamura 1995a] Nakamura, J.; Lou, L. Biochemical characterization of human GMP synthetase (1995), J. Biol. Chem., 270, 7347-7353.
[Lou 1995] Lou, L.; Nakamura, J.; Tsing, S.; Nguyen, B.; Chow, J.; Straub, K.; Chan, H.; Barnett, J. High-level production from a baculovirus expression system and biochemical characterization of human GMP synthetase (1995), Protein Expr. Purif., 6, 487-495.
[Tesmer 1996] Tesmer, J.J.G.; Klem, T.J.; Deras, M.L.; Davisson, V.J.; Smith, J.L. The crystal structure of GMP synthetase reveals a novel catalytic triad and is a structural paradigm for two enzyme families (1996), Nat. Struct. Biol., 1, 74-86.
[Deras 1999] Deras, M.L.; Chittur, S.V.; Davisson, V.J. N2-hydroxyguanosine 5'-monophosphate is a time-dependent inhibitor of Escherichia coli guanosine monophosphate synthetase (1999), Biochemistry, 38, 303-310.
[Chittur 2001] Chittur, S.V.; Klem, T.J.; Shafer, C.M.; Davisson, V.J. Mechanism for acivicin inactivation of triad glutamine amidotransferases (2001), Biochemistry, 40, 876-887.
[Pegram 2000] Pegram, L.D.; Megonigal, M.D.; Lange, B.J.; Nowell, P.C.; Rowley, J.D.; Rappaport, E.F.; Felix, C.A. t(1;11) translocation in treatment-related acute myeloid leukemia fuses MLL with the GMPS (guanosine 5' monophosphate synthetase) gene (2000), Blood, 96, 4360-4362.
[McConkey 2000] McConkey, G.A. Plasmodium falciparum: isolation and characterisation of a gene encoding protozoan GMP synthase (2000), Exp. Parasitol., 94, 23-32.
[Munagala 2003] Munagala, N.R.; Wang, C.C. Adenosine is the primary precursor of all purine nucleotides in Trichomonas vaginalis (2003), Mol. Biochem. Parasitol., 127, 143-149.
[van der Knaap 2005] van der Knaap, J.A.; Kumar, B.R.; Moshkin, Y.M.; Langenberg, K.; Krijgsveld, J.; Heck, A.J.; Karch, F.; Verrijzer, C.P. GMP synthetase stimulates histone H2B deubiquitylation by the epigenetic silencer USP7 (2005), Mol. Cell, 17, 695-707.
[Bhat 2007] Bhat, J.Y.; Shastri, B.G.; Balaram, H. Kinetic and biochemical characterization of Plasmodium falciparum guanosine 5-monophosphate synthetase (2007), Biochem. J., 409, 263-273.
[Abbott 2006] Abbott, J.L.; Newell, J.M.; Lightcap, C.M.; Olanich, M.E.; Loughlin, D.T.; Weller, M.A.; Lam, G.; Pollack, S.; Patton, W.A. The effects of removing the GAT domain from E. coli GMP synthetase (2006), Protein J., 25, 483-491.
[Jewett 2009] Jewett, M.W.; Lawrence, K.A.; Bestor, A.; Byram, R.; Gherardini, F.; Rosa, P.A. GuaA and GuaB are essential for Borrelia burgdorferi survival in the tick-mouse infection cycle (2009), J. Bacteriol., 191, 6231-6241.
[Maruoka 2010] Maruoka, S.; Horita, S.; Lee, W.C.; Nagata, K.; Tanokura, M. Crystal structure of the ATPPase subunit and its substrate-dependent association with the GATase subunit: a novel regulatory mechanism for a two-subunit-type GMP synthetase from Pyrococcus horikoshii OT3 (2010), J. Mol. Biol., 395, 417-429.
[van der Knaap 2010] van der Knaap, J.A.; Kozhevnikova, E.; Langenberg, K.; Moshkin, Y.M.; Verrijzer, C.P. Biosynthetic enzyme GMP synthetase cooperates with ubiquitin-specific protease 7 in transcriptional regulation of ecdysteroid target genes (2010), Mol. Cell. Biol., 30, 736-744.
[Chatterjee 2010] Chatterjee, S., Killiny, N., Almeida, R.P., Lindow, S.E. Role of cyclic di-GMP in Xylella fastidiosa biofilm formation, plant virulence, and insect transmission (2010), Mol. Plant Microbe Interact., 23, 1356-63.
[Maruoka 2005] Maruoka, S.; Lee, W.C.; Kamo, M.; Kudo, N.; Nagata, K.; Tanokura, M. Crystal structure of glutamine amidotransferase from Pyrococcus horikoshii OT3 (2005), Proc. Jpn. Acad. Ser. B, 81, 459-462.
[Franco 2012] Franco, T.M.; Rostirolla, D.C.; Ducati, R.G.; Lorenzini, D.M.; Basso, L.A.; Santos, D.S. Biochemical characterization of recombinant guaA-encoded guanosine monophosphate synthetase (EC 6.3.5.2) from Mycobacterium tuberculosis H37Rv strain (2012), Arch. Biochem. Biophys., 517, 1-11.
[Oliver 2013] Oliver, J.C.; Linger, R.S.; Chittur, S.V.; Davisson, V.J. Substrate activation and conformational dynamics of guanosine 5'-monophosphate synthetase (2013), Biochemistry, 52, 5225-5235.
[Ali 2012] Ali, R.; Kumar, S.; Balaram, H.; Sarma, S.P. 1H, 13C, 15N assignment and secondary structure determination of glutamine amido transferase subunit of gaunosine monophosphate synthetase from Methanocaldococcus jannaschii (2012), Biomol. NMR Assign., 6, 193-196.
[Bhat 2011b] Bhat, J.Y.; Venkatachala, R.; Balaram, H. Substrate-induced conformational changes in Plasmodium falciparum guanosine monophosphate synthetase (2011), FEBS J., 278, 3756-3768.
[Welin 2013] Welin, M.; Lehtiö, L.; Johansson, A.; Flodin, S.; Nyman, T.; Trésaugues, L.; Hammarström, M.; Gräslund, S.; Nordlund, P. Substrate specificity and oligomerization of human GMP synthetase (2013), J. Mol. Biol., 425, 4323-4333.
[Oliver 2014] Oliver, J.C.; Gudihal, R.; Burgner, J.W.; Pedley, A.M.; Zwierko, A.T.; Davisson, V.J.; Linger, R.S. Conformational changes involving ammonia tunnel formation and allosteric control in GMP synthetase (2014), Arch. Biochem. Biophys., 545, 22-32 .